Organism: Homo sapiens
EC: 3.6.4.13

Associated metabolites
Adenosine triphosphate; Water; ADP; Phosphate

Gene Ontology
Molecular function: ATP-dependent helicase activity; nucleic acid binding; ATP binding

Protein: Probable ATP-dependent RNA helicase DHX37 (gene DHX37, UniProt Q8IY37, HMDBP11702, locus 12q24.31); also called DEAH box protein 37